Pathway: L-arginine biosynthesis
Organism: Prochlorococcus marinus (strain MIT 9301)

Class: Amino-acid biosynthesis

Sub-pathway: L-arginine from L-ornithine and carbamoyl phosphate
Step 2 of 3: Argininosuccinate synthase, gene argG (P9301_18981), UniProt A3PFJ6, EC 6.3.4.5
  L-citrulline + L-aspartate + ATP = 2-(N(omega)-L-arginino)succinate + AMP + diphosphate + H(+) [RHEA:10932]
  Location: Cytoplasm
  Evidence for the pathway: by sequence model
Step 3 of 3: Argininosuccinate lyase, gene argH (P9301_00111), UniProt A3PA59, EC 4.3.2.1
  2-(N(omega)-L-arginino)succinate = fumarate + L-arginine [RHEA:24020]
  Location: Cytoplasm
  Evidence for the pathway: by sequence model

Sub-pathway: N(2)-acetyl-L-ornithine from L-glutamate
Step 2 of 4: Acetylglutamate kinase, gene argB (P9301_05261), UniProt A3PBM4, EC 2.7.2.8
  N-acetyl-L-glutamate + ATP = N-acetyl-L-glutamyl 5-phosphate + ADP [RHEA:14629]
  Location: Cytoplasm
  Function: Catalyzes the ATP-dependent phosphorylation of N-acetyl-L-glutamate.
  Evidence for the pathway: by sequence model
Step 3 of 4: N-acetyl-gamma-glutamyl-phosphate reductase, gene argC (P9301_09671), UniProt A3PCW5, EC 1.2.1.38
  N-acetyl-L-glutamate 5-semialdehyde + phosphate + NADP(+) = N-acetyl-L-glutamyl 5-phosphate + NADPH + H(+) [RHEA:21588]
  Location: Cytoplasm
  Evidence for the pathway: by sequence model
